# Guanine nucleotide-binding protein Gq (UniProt Q4JM29, BMDBP02205)

Organism: Bos taurus
Type: enzyme
General function: Involved in guanyl nucleotide binding

## Associated metabolites
Guanine